Nfix mouse PMID:30081965
Organism: Mus musculus
Type: Gene Ontology causal activity model

Activities:
1. activity of Nfix [PMID 30081965]
   is causally upstream of or within memory [PMID 30081965]

2. activity of Nfix [PMID 30081965]
   is causally upstream of or within learning [PMID 30081965]

Gene products: Nfix